Organism: Oryctolagus cuniculus
Source: PhosphoSitePlus kinase-substrate dataset
Notation: residue and position, then seven residues on each side, with modifiable residues in lower case

Substrates (2):
- MYLK (myosin light chain kinase): S1011 SsTGSPTsPLTAERL (in vitro, human kinase); S1005 GLSGRKSsTGSPTsP (in vitro, human kinase)
- CACNA1B (calcium voltage-gated channel subunit alpha1 B): S411 DRNAEEKsPLDAVLK (in vitro, human kinase); S447 TGLCAPGsPFARASL (in vitro, human kinase)

Kinase: MAPK1 (mitogen-activated protein kinase 1)
